Mitochondrial pyruvate carrier complex, testis variant
Organism: Homo sapiens
Complex Portal accession: CPX-8062
Also called: Pyruvate import complex
Assembly: Heterodimer

Regulates the uptake of pyruvate from the mitochondrial intermembrane space into the mitochondrial matrix. This variant forms in the testis, specifically in post meiotic germ cells.

Gene Ontology: inner mitochondrial membrane protein complex (GO:0098800); pyruvate transmembrane transporter activity (GO:0050833); mitochondrial inner membrane (GO:0005743); mitochondrial pyruvate transmembrane transport (GO:0006850)

Components:
- MPC2 (Mitochondrial pyruvate carrier 2, UniProt O95563), 1 copy
- MPC1L (Mitochondrial pyruvate carrier 1-like protein, UniProt P0DKB6), 1 copy

Evidence: physical interaction evidence used in manual assertion (ECO:0000353); intact:EBI-44454875
References: PMID 35278701, PMID 27317664